Fbxo11 (MGI:MGI:2147134)
GO-CAM causal activity model. Organism: Mus musculus.

Annotated activities:
- Fbxo11 acts causally upstream of or within sensory perception of sound [PMID 10932191]